One subsystem of iEC1356_Bl21DE3, a genome-scale metabolic model of Escherichia coli BL21(DE3): 1 reaction and 1 gene.
The model file names no subsystems; reactions are grouped by the subsystem or pathway that their identifiers have in BiGG, VMH, KEGG or MetaCyc, so a group may be only a fragment of its pathway.

reaction | equation | compartment | EC | gene rule | PMID
R311-RXN | Acrylamide + H2O -> Acrylic acid + Ammonium | cytosol | 3.5.1.4 | ECD_RS04635 | -

Subsystem: Styrene degradation